Kinetic measurements of one enzymatic reaction
Pyrococcus horikoshii: mannosyl-3-phosphoglycerate phosphatase (EC 3.1.3.70), mngB (O58690). Source: Pathway for the synthesis of mannosylglycerate in the hyperthermophilic archaeon Pyrococcus horikoshii. Biochemical and genetic characterization of key enzymes (PMID 11562374).
  - forward direction; cofactor Mg2+; rate law Michaelis-Menten; recombinant; pH 7.6, 98 °C; concentration(Mg2+) 0.01 M, Vmax 0.00185 mol s^-1 g^-1, Km(2-(alpha-D-Mannosyl)-3-phosphoglycerate) 0.000134 M, concentration(2-(alpha-D-Mannosyl)-3-phosphoglycerate) 0.0001 to 0.002 M
  - forward direction; cofactor Mg2+

Reaction: H2O + 2-(alpha-D-Mannosyl)-3-phosphoglycerate <-> Phosphate + 2(alpha-D-Mannosyl)-D-glycerate (SABIO-RK)